Pathway figure: A Review of Systemic Treatment in Metastatic Triple-Negative Breast Cancer.
Paper: A Review of Systemic Treatment in Metastatic Triple-Negative Breast Cancer. Simon B. Zeichner, et al. Breast Cancer (Auckl). 2016;10:25-36. PMC4807882, Figure 3
Candidate Homo sapiens genes, from OCR of the figure and alias matching: CXCR1, EGF, CTLA4, GRB2, SRC, MTOR, AR, VDR

Caption: Schematic overview of the therapeutic targets that are currently being tested in clinical trials among patients with mTNBC.Abbreviations: PI3K, phosphatidylinositol 3-kinase; MEK, mitogen-activated protein kinase kinase; Akt, v-Akt murine thymoma viral oncogene; mTOR, mammalian target of rapamycin; HSP-90, heat shock protein 90; CXCR, chemokine receptor; HDAC, histone deacetylase; PARP, poly adenosine diphosphate-ribose polymerase; Trop-2, tumor-associated calcium signal transducer 2; GPNMB, glycoprotein nonmetastatic b; EGFR, epidermal growth factor receptor; VEGFR, vascular endothelial growth; PD1, programmed death 1; PDL1, programmed death ligand 1; CTLA4, cytotoxic T-lymphocyte-associated protein 4; AR, androgen receptor; CYP17A1, cytochrome P450 17A1; CSF1R, colony-stimulating factor 1 receptor; JAK1/2, janus kinase 1 and 2; Sine XPO1, selective inhibitor of nuclear export exportin 1; VDR, vitamin D pathway receptor genes; HMGCR, HMG-CoA reductase; RAS, rat sarcoma; RAF, B-raf and v-Raf murine sarcoma viral oncogene homolog B; ERK, extracellular signal-regulated kinases; STAT, signal transducer and activator of transcription; GRB2, growth factor receptor-bound protein 2; TNBC, triple-negative breast cancer.
